# Bnip3l (BCL2/adenovirus E1B interacting protein 3-like)

Organism: Mus musculus
Source: PhosphoSitePlus regulatory sites

Modified sites with a known effect (1):
- S81 phosphorylation: LLDAQHEsGQSSSRG | domain BNIP3 | process: autophagy, induced | note: mitophagy activity, neuroptrotective results in ischemic brains | PMID 28820284

Protein type: Apoptosis; Endoplasmic reticulum; Membrane protein, integral; Mitochondrial; Nuclear envelope
UniProt: Q9Z2F7
